Organism: Homo sapiens

Regulation collected from pathway and interaction resources:
1. Binding partners, no direction known: XRN2 [HPRD, SPIKE; PMID 15231747, 16189514]

Intercellular roles and location: intracellular

Target: MOCS3
Identifier: O95396
Protein name: Adenylyltransferase and sulfurtransferase MOCS3